YOR387C (SGD:S000005914)
Organism: Saccharomyces cerevisiae S288C
Type: Gene Ontology causal activity model

Annotated activities:
- YOR387C has no recorded biological process [no data found: GO_REF:0000015]
- YOR387C has zinc ion binding [automatically integrated combinatorial: PMID 30358795]
Other statements:
- YOR387C has no recorded location [no data found: GO_REF:0000015]